Text mining of the figure suggests these Homo sapiens genes: ADHFE1, ADH1A, ADH5, ADH1B, ADH6, AZIN2, ADH4, ADH1C, ADH7, BDH1

Caption: The metabolic pathway for isopropanol–butanol–ethanol (IBE) production. The box shows the synthetic pathway for isopropanol production from acetone. ACoAAT acetyl-CoA acetyltransferase, ACoAT acetoacetyl-CoA transferase, ADC acetoacetate decarboxylase, SADH secondary alcohol dehydrogenase, ADH alcohol dehydrogenase, BDH butanol dehydrogenase
Paper: Exploitation of novel wild type solventogenic strains for butanol production. Fengxue Xin, et al. Biotechnol Biofuels. 2018;11:252. PMC6145368, Fig. 1
Pathway figure: Metabolic pathway for isopropanol–butanol–ethanol (IBE) production
